grm6a (ZFIN:ZDB-GENE-060208-1)
GO-CAM causal activity model. Organism: Danio rerio.

Annotated activities:
- grm6a has group III metabotropic glutamate receptor activity [sequence similarity: PMID 22523578]